Pathway figure: Amphiphilic Cationic Triscyclometalated Iridium(III) Complex–Peptide Hybrids Induce Paraptosis-like Cell Death of Cancer Cells via an Intracellular Ca2+-Dependent Pathway
Paper: Amphiphilic Cationic Triscyclometalated Iridium(III) Complex–Peptide Hybrids Induce Paraptosis-like Cell Death of Cancer Cells via an Intracellular Ca2+-Dependent Pathway. Kenta Yokoi, et al. ACS Omega. 2020 Mar 31;5(12):6983-7001. PMC7114882, F17

Caption: .
